Relations of Homo sapiens SLC35C2 in Comparative Toxicogenomics Database, through Pathway Commons
This database curates links between chemicals and genes. Its gene-to-gene pairs are inferred by rule, often only because both genes are linked to the same chemical, so the cited papers may not show a direct effect.

SLC35C2 is affected by 17beta-hydroxy-17-methylestra-4,9,11-trien-3-one [PMID 17010196]; 2-methylcholine [PMID 21179406]; CGP 52608 [PMID 28238834]; FR900359 [PMID 37730182]; N(alpha)-methyl-L-tryptophan [PMID 31054353]; acrylamide [PMID 32763439]; benzo[a]pyrene [PMID 27901495]; bortezomib [PMID 20977926]; cobalt dichloride [PMID 19376846]; sodium arsenite [PMID 28589171]; sunitinib [PMID 31533062].
SLC35C2 is in a complex with RORA.